Candidate Mus musculus genes, from OCR of the figure and alias matching: Smad4, Smad2, Br, Smad3

Caption: The effects of different stent techniques on angiogenesis. Stent techniques affect angiogenesis via two main ways: different stents will produce different mechanical forces in blood vessel and result in the risk of angiogenesis; different stents will affect TGF-β/Smad2,3,4 signaling pathway differently. Smad2 and Smad3 forms complexes after interacting with TGF–βsignaling pathway diff, which is phosphorylated by T Smad2 and SmaHeteromeric complexes of Smads 2, 3 and 4 can translocated to the nucleus together, resulting in inflammatory gene expression and production of angiogenesis. Red arrows showed an increase in the activity and blank arrows shows no function in the activity.
Paper: Stent-Jailing Technique Reduces Aneurysm Recurrence More Than Stent-Jack Technique by Causing Less Mechanical Forces and Angiogenesis and Inhibiting TGF-β/Smad2,3,4 Signaling Pathway in Intracranial Aneurysm Patients. Ning Xu, et al. Front Physiol. 2018;9:1862. PMC6331523, F9
Pathway figure: Effects of different stent techniques on angiogenesis
